EFHD2 (EF-hand domain family, member D2)
Signalling relations curated in SPIKE. Organism: Homo sapiens.

Interacts with: RAD51D (IP) [PMID 16710300]